SNAI2 (snail family transcriptional repressor 2)
Homo sapiens, PhosphoSitePlus regulatory sites

Protein type: Apoptosis; C2H2-type zinc finger protein; Motility/polarity/chemotaxis; Transcription factor
UniProt: O43623

Modified sites with a known effect (14):
- S54 phosphorylation: ILSSGAYsPITVWTT | function: protein degradation; ubiquitination | process: cell cycle regulation | PMID 24662826
- S87 phosphorylation: SSSLGRVsPPPPSDT | process: cell motility, induced; transcription, induced | note: vimentin transcription | PMID 25855378
- S92 phosphorylation: RVSPPPPsDTSSKDH | function: protein degradation; intracellular localization | process: cell motility, inhibited; transcription, induced | protein binding: CHIP (induced) | note: WT localizes in cytosol and nucleus; transcriptional activity of E-cadherin; Snail2 luciferase construct, may affect lung metastasis in NSCLC.;  mutants enhance epithelial-mesenchymal transition (EMT) | PMID 22727060; 23851495
- S96 phosphorylation: PPPSDTSsKDHSGSE | function: protein degradation; intracellular localization | process: cell motility, inhibited; transcription, induced | protein binding: CHIP (induced) | note: WT localizes in cytosol and nucleus; transcriptional activity of E-cadherin; Snail2 luciferase construct, may affect lung metastasis in NSCLC.;  WT localized in nucleus and cytoplasm, mutants localize in nucleus;  mutants enhance epithelial-mesenchymal transition (EMT) | PMID 22727060; 23851495
- S100 phosphorylation: DTSSKDHsGSESPIS | function: protein degradation; intracellular localization | process: cell motility, inhibited; transcription, induced | protein binding: CHIP (induced) | note: transcriptional activity of E-cadherin; Snail2 luciferase construct, may affect lung metastasis in NSCLC.;  WT localized in nucleus and cytoplasm, mutants localize in nucleus;  mutants enhance epithelial-mesenchymal transition (EMT) | PMID 22727060; 23851495
- S104 phosphorylation: KDHSGSEsPISDEEE | function: protein degradation; ubiquitination | process: cell cycle regulation; transcription, induced; cell motility, inhibited | protein binding: CHIP (induced) | PMID 23851495; 24662826
- K116 acetylation: EEERLQSkLSDPHAI | function: protein degradation; ubiquitination | process: carcinogenesis, inhibited; transcription, induced | PMID 27783945
- S158 phosphorylation: CDAQSRKsFSCKYCD | function: activity, induced; protein degradation; molecular association, regulation; protein stabilization; ubiquitination; intracellular localization | process: carcinogenesis, induced; carcinogenesis, inhibited; cell motility, inhibited; transcription, inhibited | protein binding: FBXO28 (induced) | PMID 29849120; 37596321
- K166 acetylation: FSCKYCDkEYVSLGA | domain zf-C2H2 | function: protein stabilization | process: cell motility, induced | note: promotes breast cancer cell EMT and migration | PMID 32737855
- T208 phosphorylation: QGHIRTHtGEKPFSC | function: protein stabilization | process: carcinogenesis, induced; cell motility, induced | PMID 35859006
- K211 acetylation: IRTHTGEkPFSCPHC | function: protein stabilization | process: cell motility, induced | note: promotes breast cancer cell EMT and migration | PMID 32737855
- S247 phosphorylation: KYQCKNCsKTFSRMS | domain zf-C2H2 | function: protein degradation; molecular association, regulation; ubiquitination | process: carcinogenesis, inhibited; cell motility, inhibited | protein binding: FBXO28 (induced) | PMID 37596321
- S251 phosphorylation: KNCSKTFsRMSLLHK | domain zf-C2H2 | function: intracellular localization | process: transcription, induced | note: nuclear localization | PMID 28288135
- S254 phosphorylation: SKTFSRMsLLHKHEE | domain zf-C2H2 | function: activity, induced; protein degradation; molecular association, regulation; protein stabilization; ubiquitination; intracellular localization | process: carcinogenesis, induced; carcinogenesis, inhibited; cell motility, inhibited; transcription, inhibited | protein binding: FBXO28 (induced) | PMID 29849120; 37596321
